Nucleotide Metabolism in Lactococcus lactis
Subsystem of Flahaut2013 - Genome-scale metabolic model of L.lactis (MG1363) (BioModels MODEL1310300000), a genome-scale metabolic model of Lactococcus lactis. It holds 2 reactions and 3 genes.

1. dUTP diphosphatase, EC 3.6.1.-, 3.6.1.23, 3.6.1.9
   dUTP + H2O → dUMP + H + Diphosphate  (cytoplasm)
   Genes: llmg_0816 or llmg_0191

2. phosphopentomutase deoxyribose, EC 5.4.2.7
   2 Deoxy D ribose 1 phosphate ⇌ 2 Deoxy D ribose 5 phosphate  (cytoplasm)
   Genes: llmg_1601